Reaction catalysed:
- a long-chain alkane + FMNH2 + O2 = a long chain fatty alcohol + FMN + H2O + H(+)
Rhea reactions: a long-chain alkane + FMNH2 + O2 = a long chain fatty alcohol + FMN + H2O + H(+) (RHEA:49060)

Swiss-Prot proteins (1 in 1 organisms):
- Geobacillus thermodenitrificans (strain NG80-2): ladA (A4IU28)

This is EC 1.14.14.28, long-chain alkane monooxygenase.
Class: Oxidoreductases (EC 1.-.-.-) > Acting on paired donors, with incorporation or reduction of molecular oxygen. The oxygen incorporated need not be derived from O2 (EC 1.14.-.-) > With reduced flavin or flavoprotein as one donor, and incorporation of one atom of oxygen (EC 1.14.14.-)
Comments:
- The enzyme, characterized from the bacterium Geobacillus thermodenitrificans NG80-2, is capable of converting alkanes ranging from C15 to C36 into their corresponding primary alcohols.
- The FMNH2 cofactor is provided by an FMN reductase.
